indole-3-acetate biosynthesis VI (bacteria) (MetaCyc pathway; reactions matched in BKMS-react)

1. 3-(indol-3-yl)pyruvate = 2-(indol-3-yl)acetaldehyde + CO2
   enzyme: pyruvate decarboxylase (EC 4.1.1.1) [Arabidopsis thaliana PDC1, PDC2, PDC3, PDC4]; phenylpyruvate decarboxylase (EC 4.1.1.43) [Saccharomyces cerevisiae S288C ARO10, PDC1, PDC5, PDC6]; branched-chain-2-oxoacid decarboxylase (EC 4.1.1.72) [Saccharomyces cerevisiae S288C ARO10, PDC1, PDC5, PDC6, THI3]; indolepyruvate decarboxylase (EC 4.1.1.74) [Saccharomyces cerevisiae S288C ARO10, PDC1, PDC5, PDC6]
   note: natural substrates
   ids: KEGG R01974; MetaCyc 4.1.1.74-RXN; SABIO-RK 2017; BRENDA BR335
2. (indol-3-yl)acetaldehyde + H2O + O2 = (indol-3-yl)acetate + H2O2
   enzyme: aldehyde oxidase (EC 1.2.3.1) [Homo sapiens AOX1; Mus musculus Aox1, Aox2, Aox3, Aox4; Arabidopsis thaliana AAO4, GLOX1]; indole-3-acetaldehyde oxidase (EC 1.2.3.7) [Arabidopsis thaliana AAO1, AAO2, AAO3, AAO4]
   note: natural substrates
   ids: KEGG R02681; MetaCyc INDOLE-3-ACETALDEHYDE-OXIDASE-RXN; SABIO-RK 2576; BRENDA BR36791
3. L-tryptophan + 2-oxoglutarate = (indol-3-yl)pyruvate + L-glutamate
   enzyme: aspartate transaminase (EC 2.6.1.1) [Homo sapiens GOT1L1, GOT1, GOT2; Mus musculus Got1l1, Got1, Got2; Saccharomyces cerevisiae S288C AAT2, AAT1; Escherichia coli K-12 aspC; Arabidopsis thaliana ASP1, ASP2, ASP3, ASP4, ASP5, PAT; Bacillus subtilis subsp. subtilis str. 168 aspB, yhdR]; diiodotyrosine transaminase (EC 2.6.1.24); thyroid-hormone transaminase (EC 2.6.1.26); tryptophan transaminase (EC 2.6.1.27) [Arabidopsis thaliana ISS1, TAA1, TAR1, TAR2]; tryptophan-phenylpyruvate transaminase (EC 2.6.1.28); 2-aminoadipate transaminase (EC 2.6.1.39) [Homo sapiens AADAT; Mus musculus Aadat; Saccharomyces cerevisiae S288C ARO8]; branched-chain-amino-acid transaminase (EC 2.6.1.42) [Homo sapiens BCAT1, BCAT2; Mus musculus Bcat1, Bcat2; Saccharomyces cerevisiae S288C BAT1, BAT2; Escherichia coli K-12 ilvE; Arabidopsis thaliana BCAT1, BCAT2, BCAT3, BCAT5, BCAT6; Bacillus subtilis subsp. subtilis str. 168 ilvE, ilvK]; tyrosine transaminase (EC 2.6.1.5) [Homo sapiens TAT; Mus musculus Tat; Arabidopsis thaliana ISS1, TAT]; aromatic-amino-acid transaminase (EC 2.6.1.57) [Saccharomyces cerevisiae S288C ARO8, ARO9; Escherichia coli K-12 tyrB]; kynurenine-oxoglutarate transaminase (EC 2.6.1.7) [Homo sapiens AADAT, GOT2, KYAT1, KYAT3; Mus musculus Aadat, Got2, Kyat1, Kyat3; Saccharomyces cerevisiae S288C ARO9, BNA3]; histidinol-phosphate transaminase (EC 2.6.1.9) [Saccharomyces cerevisiae S288C HIS5; Escherichia coli K-12 hisC; Arabidopsis thaliana HISN6A, HISN6B; Bacillus subtilis subsp. subtilis str. 168 hisC]
   note: natural substrates
   ids: KEGG R00684; MetaCyc TRYPTOPHAN-AMINOTRANSFERASE-RXN; SABIO-RK 1064; BRENDA BR47678
Gene names in square brackets are Swiss-Prot proteins with that EC number.